Pathway: glycerophospholipid metabolism
Organism: Corynebacterium jeikeium (strain K411)

Class: Membrane lipid metabolism

Member: Glycerol-3-phosphate dehydrogenase [NAD(P)+], gene gpsA (jk1218), UniProt Q4JUX5, EC 1.1.1.94
  dihydroxyacetone phosphate + NADH + H(+) => sn-glycerol 3-phosphate + NAD(+) [RHEA:11092]
  dihydroxyacetone phosphate + NADPH + H(+) => sn-glycerol 3-phosphate + NADP(+) [RHEA:11096]
  Location: Cytoplasm
  Evidence for the pathway: by sequence model
